Regulon: HrcA regulon
Species: Roseovarius sp. 217
Database: RegPrecise 3
Biological process: Heat shock response
Effector: Heat shock
Regulator family: HrcA
Regulator locus tag: ROS217_09747
Regulog: HrcA - Rhodobacterales
Regulator type: Transcription factor
Regulation mode: repressor
Size: 2 genes in 1 operons
Method: comparative genomics reconstruction; positions are relative to the first gene's start codon

Regulated operons:
Operon groS-groL
  Site: TTAGCACTCGAACCCCATGAGTGCTAA at -81 (score 7)
  groS (ROS217_12501): Heat shock protein 60 family co-chaperone GroES
  groL (ROS217_12506): Heat shock protein 60 family chaperone GroEL
